Relations of Homo sapiens GOT2 in KEGG, through Pathway Commons
The pairs below are inferred automatically from reactions and complexes. Any citations are for those, not for the pair itself.

GOT2 catalyses a step that follows the step catalysed by DDO; GGCT; GGH; NIT2; OPLAH.
GOT2 catalyses a step that precedes the step catalysed by BBOX1; CARS2; DDO; L2HGDH; NFS1; PLOD1; PLOD2; PLOD3; TMLHE [PMID 4052435, 11431483, 15754339, 26902786, 31422819].